Participants:
- (3R)-3-farnesyl-6-hydroxy-2,3,5-trimethyl-4-oxocyclohexa-1,5-diene-1-carboxylate [(3R)-farnesyl-2,3,5-trimethyl-6-oxido-4-oxocyclohexa-1,5-diene-1-carboxylate]: CHEBI:131857; formula C25H34O4, charge -2; SMILES CC(C)=CCC/C(C)=C/CC/C(C)=C/C[C@@]1(C)C(=O)C(C)=C([O-])C(C(=O)[O-])=C1C
- 2-oxoglutarate [2-oxoglutarate(2−)]: CHEBI:16810; formula C5H4O5, charge -2; SMILES O=C([O-])CCC(=O)C(=O)[O-]
- O2 [dioxygen]: CHEBI:15379; formula O2, charge 0; SMILES O=O
- (3R)-[(10S)-11-epoxyfarnesyl]-2,3,5-trimethyl-6-oxido-4-oxocyclohexa-1,5-diene-1-carboxylate: CHEBI:167682; formula C25H34O5, charge -2; SMILES CC1=C([O-])C(C(=O)[O-])=C(C)[C@@](C)(C/C=C(\C)CC/C=C(\C)CC[C@@H]2OC2(C)C)C1=O
- succinate [succinate(2−)]: CHEBI:30031; formula C4H4O4, charge -2; SMILES O=C([O-])CCC(=O)[O-]
- CO2 [carbon dioxide]: CHEBI:16526; formula CO2, charge 0; SMILES O=C=O
Reaction SMILES (left to right): CC(C)=CCC/C(C)=C/CC/C(C)=C/C[C@@]1(C)C(=O)C(C)=C([O-])C(C(=O)[O-])=C1C.O=C([O-])CCC(=O)C(=O)[O-].O=O>>CC1=C([O-])C(C(=O)[O-])=C(C)[C@@](C)(C/C=C(\C)CC/C=C(\C)CC[C@@H]2OC2(C)C)C1=O.O=C([O-])CCC(=O)[O-].O=C=O
Status: approved, chemically balanced.

Enzymes curated in Swiss-Prot (1 proteins, 1 organisms):
- Aspergillus novofumigatus (strain IBT 16806): nvfK, FAD-dependent monooxygenase nvfK (A0A2I1BSV1; physiological direction left-to-right; experimental; PMID:29968715)

Literature: PMID:29968715

These participants make up RHEA:67036: (3R)-3-farnesyl-6-hydroxy-2,3,5-trimethyl-4-oxocyclohexa-1,5-diene-1-carboxylate + 2-oxoglutarate + O2 = (3R)-[(10S)-11-epoxyfarnesyl]-2,3,5-trimethyl-6-oxido-4-oxocyclohexa-1,5-diene-1-carboxylate + succinate + CO2
